MNXR199296: reaction in the MetaNetX namespace

Reaction: 15alpha-stemmadenine (MNXM4829) = O-acetyl-15alpha-stemmadenine (MNXM746792)
Not balanced or not checked.
Compounds:
- 15alpha-stemmadenine (MNXM4829; chebi:142674), C21H27N2O3, charge 1, SMILES C/C=C1/C[NH+]2CCC3=C(NC4=C3C=CC=C4)[C@@](CO)(C(=O)OC)[C@H]1CC2
- O-acetyl-15alpha-stemmadenine (MNXM746792; chebi:142673), C23H29N2O4, charge 1, SMILES C/C=C1/C[NH+]2CCC3=C(NC4=C3C=CC=C4)[C@@](COC(C)=O)(C(=O)OC)[C@H]1CC2

The same reaction in each source database:
- KEGG R13343: Stemmadenine <=> Stemmadenine acetate
